KLHL12: pathway-derived functional interactions
Reactome functional interaction network. Organism: Homo sapiens.

KLHL12 acts on [catalysis, shared input] RPS27A, UBA52, UBB, UBC.
KLHL12 is acted on by [catalysis] ADRM1, PSMA1, PSMA2, PSMA3, PSMA4, PSMA5, PSMA6, PSMA7, PSMB1, PSMB2, PSMB3, PSMB4, PSMB5, PSMB6, PSMB7, PSMC1, PSMC2, PSMC3, PSMC4, PSMC5, PSMC6, PSMD1, PSMD11, PSMD12, PSMD13, PSMD14, PSMD2, PSMD3, PSMD6, PSMD7, PSMD8, SEM1.
KLHL12 is functionally linked, without direction, to [same complex, shared input] DVL1, DVL2, DVL3.
KLHL12 is functionally linked, without direction, to [same complex] CUL3, RBX1.